MetaCyc pathway: tetrachloroethene degradation

4 reactions in ModelSEED biochemistry, ordered through shared intermediates.

1. rxn27278 | TCEREDCHLOR-RXN.c | TCE + Donor-H2 <=> H+ + Cl- + cis-1,2-Dichloroethene + Acceptor | EC 1.21.99.5, 1.21.99.M1, 1.97.1.-
2. rxn17374 | tetrachloroethene reductive dehalogenase | H+ + Cl- + TCE + Acceptor <=> PCE + Donor-H2 | EC 1.97.1.8
3. rxn19450 | DCEREDCHLOR-RXN.c | cis-1,2-Dichloroethene + Donor-H2 <=> H+ + Cl- + Chloroethylene + Acceptor | EC 1.97.1.-
4. rxn27439 | vinyl chloride reductive dehalogenase | Chloroethylene + Donor-H2 <=> H+ + Cl- + Ethylene + Acceptor | EC 1.21.99.M2, 1.97.1.-

Classes: Chlorinated Compound Degradation; Degradation/Utilization/Assimilation